S-(1,2-dichlorovinyl)cysteine (part 13 of 20)
Homo sapiens, Comparative Toxicogenomics Database, MeSH C039961

- [S-(1,2-dichlorovinyl)cysteine affects the susceptibility to Lipopolysaccharides] which results in increased expression of NECTIN2 mRNA (PMID 35811015)
- S-(1,2-dichlorovinyl)cysteine inhibits the reaction [Lipopolysaccharides results in increased expression of NECTIN3 mRNA] (PMID 35811015)
- [S-(1,2-dichlorovinyl)cysteine co-treated with Lipopolysaccharides] results in increased expression of NECTIN4 mRNA (PMID 35811015)
- [S-(1,2-dichlorovinyl)cysteine affects the susceptibility to Lipopolysaccharides] which results in increased expression of NEDD4L mRNA (PMID 35811015)
- [S-(1,2-dichlorovinyl)cysteine co-treated with Lipopolysaccharides] results in decreased expression of NEDD9 mRNA (PMID 35811015)
- [S-(1,2-dichlorovinyl)cysteine affects the susceptibility to Lipopolysaccharides] which results in increased expression of NEFM mRNA (PMID 35811015)
- [S-(1,2-dichlorovinyl)cysteine co-treated with Lipopolysaccharides] results in decreased expression of NEK2 mRNA (PMID 35811015)
- [S-(1,2-dichlorovinyl)cysteine affects the susceptibility to Lipopolysaccharides] which results in increased expression of NEMP1 mRNA (PMID 35811015)
- [S-(1,2-dichlorovinyl)cysteine affects the susceptibility to Lipopolysaccharides] which results in increased expression of NES mRNA (PMID 35811015)
- [S-(1,2-dichlorovinyl)cysteine co-treated with Lipopolysaccharides] results in decreased expression of NES mRNA (PMID 35811015)
- [S-(1,2-dichlorovinyl)cysteine affects the susceptibility to Lipopolysaccharides] which results in increased expression of NEU4 mRNA (PMID 35811015)
- [S-(1,2-dichlorovinyl)cysteine co-treated with Lipopolysaccharides] results in increased expression of NEU4 mRNA (PMID 35811015)
- [S-(1,2-dichlorovinyl)cysteine affects the susceptibility to Lipopolysaccharides] which results in increased expression of NEURL1B mRNA (PMID 35811015)
- [S-(1,2-dichlorovinyl)cysteine co-treated with Lipopolysaccharides] results in decreased expression of NEURL1B mRNA (PMID 35811015)
- [S-(1,2-dichlorovinyl)cysteine co-treated with Lipopolysaccharides] results in increased expression of NEURL3 mRNA (PMID 35811015)
- S-(1,2-dichlorovinyl)cysteine inhibits the reaction [Lipopolysaccharides results in increased expression of NEURL3 mRNA] (PMID 35811015)
- [S-(1,2-dichlorovinyl)cysteine co-treated with Lipopolysaccharides] results in decreased expression of NEUROG1 mRNA (PMID 35811015)
- [S-(1,2-dichlorovinyl)cysteine affects the susceptibility to Lipopolysaccharides] which results in increased expression of NEXN mRNA (PMID 35811015)
- [S-(1,2-dichlorovinyl)cysteine affects the susceptibility to Lipopolysaccharides] which results in increased expression of NEXN-AS1 mRNA (PMID 35811015)
- [S-(1,2-dichlorovinyl)cysteine co-treated with Lipopolysaccharides] results in increased expression of NEXN-AS1 mRNA (PMID 35811015)
- [S-(1,2-dichlorovinyl)cysteine co-treated with Lipopolysaccharides] results in decreased expression of NFAM1 mRNA (PMID 35811015)
- [S-(1,2-dichlorovinyl)cysteine affects the susceptibility to Lipopolysaccharides] which results in increased expression of NFAT5 mRNA (PMID 35811015)
- S-(1,2-dichlorovinyl)cysteine inhibits the reaction [Lipopolysaccharides results in increased expression of NFE2L3 mRNA] (PMID 35811015)
- [S-(1,2-dichlorovinyl)cysteine affects the susceptibility to Lipopolysaccharides] which results in increased expression of NFE4 mRNA (PMID 35811015)
- [S-(1,2-dichlorovinyl)cysteine co-treated with Lipopolysaccharides] results in increased expression of NFE4 mRNA (PMID 35811015)
- [S-(1,2-dichlorovinyl)cysteine affects the susceptibility to Lipopolysaccharides] which results in increased expression of NFIA mRNA (PMID 35811015)
- [S-(1,2-dichlorovinyl)cysteine affects the susceptibility to Lipopolysaccharides] which results in increased expression of NFKB1 mRNA (PMID 35811015)
- [S-(1,2-dichlorovinyl)cysteine co-treated with Lipopolysaccharides] results in increased expression of NFKB1 mRNA (PMID 35811015)
- [S-(1,2-dichlorovinyl)cysteine affects the susceptibility to Lipopolysaccharides] which results in increased expression of NFKB2 mRNA (PMID 35811015)
- [S-(1,2-dichlorovinyl)cysteine co-treated with Lipopolysaccharides] results in increased expression of NFKB2 mRNA (PMID 35811015)
- [S-(1,2-dichlorovinyl)cysteine affects the susceptibility to Lipopolysaccharides] which results in increased expression of NFKBIA mRNA (PMID 35811015)
- [S-(1,2-dichlorovinyl)cysteine co-treated with Lipopolysaccharides] results in increased expression of NFKBIA mRNA (PMID 35811015)
- [S-(1,2-dichlorovinyl)cysteine affects the susceptibility to Lipopolysaccharides] which results in increased expression of NFKBIZ mRNA (PMID 35811015)
- [S-(1,2-dichlorovinyl)cysteine co-treated with Lipopolysaccharides] results in increased expression of NFKBIZ mRNA (PMID 35811015)
- [S-(1,2-dichlorovinyl)cysteine co-treated with Lipopolysaccharides] results in decreased expression of NGEF mRNA (PMID 35811015)
- [S-(1,2-dichlorovinyl)cysteine co-treated with Lipopolysaccharides] results in increased expression of NGF mRNA (PMID 35811015)
- S-(1,2-dichlorovinyl)cysteine inhibits the reaction [Lipopolysaccharides results in increased expression of NGF mRNA] (PMID 35811015)
- [S-(1,2-dichlorovinyl)cysteine affects the susceptibility to Lipopolysaccharides] which results in increased expression of NHERF1 mRNA (PMID 35811015)
- [S-(1,2-dichlorovinyl)cysteine co-treated with Lipopolysaccharides] results in decreased expression of NHERF2 mRNA (PMID 35811015)
- [S-(1,2-dichlorovinyl)cysteine affects the susceptibility to Lipopolysaccharides] which results in increased expression of NHLH2 mRNA (PMID 35811015)
- [S-(1,2-dichlorovinyl)cysteine affects the susceptibility to Lipopolysaccharides] which results in increased expression of NHLRC3 mRNA (PMID 35811015)
- [S-(1,2-dichlorovinyl)cysteine affects the susceptibility to Lipopolysaccharides] which results in increased expression of NHLRC4 mRNA (PMID 35811015)
- [S-(1,2-dichlorovinyl)cysteine co-treated with Lipopolysaccharides] results in decreased expression of NHLRC4 mRNA (PMID 35811015)
- [S-(1,2-dichlorovinyl)cysteine affects the susceptibility to Lipopolysaccharides] which results in increased expression of NHS mRNA (PMID 35811015)
- S-(1,2-dichlorovinyl)cysteine inhibits the reaction [Lipopolysaccharides results in increased expression of NHSL2 mRNA] (PMID 35811015)
- [S-(1,2-dichlorovinyl)cysteine affects the susceptibility to Lipopolysaccharides] which results in increased expression of NINJ1 mRNA (PMID 35811015)
- S-(1,2-dichlorovinyl)cysteine inhibits the reaction [Lipopolysaccharides results in increased expression of NIPAL4 mRNA] (PMID 35811015)
- [S-(1,2-dichlorovinyl)cysteine co-treated with Lipopolysaccharides] results in increased expression of NKPD1 mRNA (PMID 35811015)
- S-(1,2-dichlorovinyl)cysteine inhibits the reaction [Lipopolysaccharides results in increased expression of NKX2-2 mRNA] (PMID 35811015)
- [S-(1,2-dichlorovinyl)cysteine affects the susceptibility to Lipopolysaccharides] which results in increased expression of NKX2-8 mRNA (PMID 35811015)
- S-(1,2-dichlorovinyl)cysteine inhibits the reaction [Lipopolysaccharides results in increased expression of NKX3-1 mRNA] (PMID 35811015)
- [S-(1,2-dichlorovinyl)cysteine affects the susceptibility to Lipopolysaccharides] which results in increased expression of NKX6-3 mRNA (PMID 35811015)
- [S-(1,2-dichlorovinyl)cysteine affects the susceptibility to Lipopolysaccharides] which results in increased expression of NLGN4Y mRNA (PMID 35811015)
- [S-(1,2-dichlorovinyl)cysteine affects the susceptibility to Lipopolysaccharides] which results in increased expression of NLGN4Y-AS1 mRNA (PMID 35811015)
- [S-(1,2-dichlorovinyl)cysteine co-treated with Lipopolysaccharides] results in increased expression of NLGN4Y-AS1 mRNA (PMID 35811015)
- [S-(1,2-dichlorovinyl)cysteine affects the susceptibility to Lipopolysaccharides] which results in increased expression of NLRC4 mRNA (PMID 35811015)
- [S-(1,2-dichlorovinyl)cysteine co-treated with Lipopolysaccharides] results in decreased expression of NLRC4 mRNA (PMID 35811015)
- [S-(1,2-dichlorovinyl)cysteine affects the susceptibility to Lipopolysaccharides] which results in increased expression of NLRP12 mRNA (PMID 35811015)
- [S-(1,2-dichlorovinyl)cysteine co-treated with Lipopolysaccharides] results in decreased expression of NLRP12 mRNA (PMID 35811015)
- [S-(1,2-dichlorovinyl)cysteine affects the susceptibility to Lipopolysaccharides] which results in increased expression of NMBR mRNA (PMID 35811015)
- [S-(1,2-dichlorovinyl)cysteine co-treated with Lipopolysaccharides] results in increased expression of NMBR mRNA (PMID 35811015)
- [S-(1,2-dichlorovinyl)cysteine co-treated with Lipopolysaccharides] results in increased expression of NMRAL2P mRNA (PMID 35811015)
- S-(1,2-dichlorovinyl)cysteine promotes the reaction [Lipopolysaccharides results in increased expression of NMRAL2P mRNA] (PMID 35811015)
- [S-(1,2-dichlorovinyl)cysteine co-treated with Lipopolysaccharides] results in increased expression of NMT2 mRNA (PMID 35811015)
- [S-(1,2-dichlorovinyl)cysteine affects the susceptibility to Lipopolysaccharides] which results in increased expression of NMUR1 mRNA (PMID 35811015)
- [S-(1,2-dichlorovinyl)cysteine co-treated with Lipopolysaccharides] results in decreased expression of NMUR1 mRNA (PMID 35811015)
- [S-(1,2-dichlorovinyl)cysteine affects the susceptibility to Lipopolysaccharides] which results in increased expression of NOCT mRNA (PMID 35811015)
- [S-(1,2-dichlorovinyl)cysteine co-treated with Lipopolysaccharides] results in increased expression of NOCT mRNA (PMID 35811015)
- [S-(1,2-dichlorovinyl)cysteine affects the susceptibility to Lipopolysaccharides] which results in increased expression of NOD2 mRNA (PMID 35811015)
- [S-(1,2-dichlorovinyl)cysteine co-treated with Lipopolysaccharides] results in decreased expression of NOG mRNA (PMID 35811015)
- [S-(1,2-dichlorovinyl)cysteine affects the susceptibility to Lipopolysaccharides] which results in increased expression of NOLC1 mRNA (PMID 35811015)
- [S-(1,2-dichlorovinyl)cysteine affects the susceptibility to Lipopolysaccharides] which results in increased expression of NOP16 mRNA (PMID 35811015)
- [S-(1,2-dichlorovinyl)cysteine affects the susceptibility to Lipopolysaccharides] which results in increased expression of NOS2 mRNA (PMID 35811015)
- [S-(1,2-dichlorovinyl)cysteine co-treated with Lipopolysaccharides] results in decreased expression of NOS2 mRNA (PMID 35811015)
- [S-(1,2-dichlorovinyl)cysteine affects the susceptibility to Lipopolysaccharides] which results in increased expression of NOVA2 mRNA (PMID 35811015)
- [S-(1,2-dichlorovinyl)cysteine co-treated with Lipopolysaccharides] results in decreased expression of NOVA2 mRNA (PMID 35811015)
- [S-(1,2-dichlorovinyl)cysteine affects the susceptibility to Lipopolysaccharides] which results in increased expression of NPAS2 mRNA (PMID 35811015)
- [S-(1,2-dichlorovinyl)cysteine co-treated with Lipopolysaccharides] results in decreased expression of NPAS2 mRNA (PMID 35811015)
- [S-(1,2-dichlorovinyl)cysteine affects the susceptibility to Lipopolysaccharides] which results in increased expression of NPBWR1 mRNA (PMID 35811015)
- [S-(1,2-dichlorovinyl)cysteine co-treated with Lipopolysaccharides] results in increased expression of NPPC mRNA (PMID 35811015)
- [S-(1,2-dichlorovinyl)cysteine affects the susceptibility to Lipopolysaccharides] which results in increased expression of NPR3 mRNA (PMID 35811015)
- [S-(1,2-dichlorovinyl)cysteine co-treated with Lipopolysaccharides] results in increased expression of NPR3 mRNA (PMID 35811015)
- [S-(1,2-dichlorovinyl)cysteine co-treated with Lipopolysaccharides] results in decreased expression of NPTX1 mRNA (PMID 35811015)
- [S-(1,2-dichlorovinyl)cysteine affects the susceptibility to Lipopolysaccharides] which results in increased expression of NPTX2 mRNA (PMID 35811015)
- [S-(1,2-dichlorovinyl)cysteine affects the susceptibility to Lipopolysaccharides] which results in increased expression of NR0B1 mRNA (PMID 35811015)
- S-(1,2-dichlorovinyl)cysteine inhibits the reaction [Lipopolysaccharides results in increased expression of NR4A1 mRNA] (PMID 35811015)
- [S-(1,2-dichlorovinyl)cysteine affects the susceptibility to Lipopolysaccharides] which results in increased expression of NR4A2 mRNA (PMID 35811015)
- [S-(1,2-dichlorovinyl)cysteine co-treated with Lipopolysaccharides] results in increased expression of NR4A2 mRNA (PMID 35811015)
- [S-(1,2-dichlorovinyl)cysteine co-treated with Lipopolysaccharides] results in increased expression of NR4A3 mRNA (PMID 35811015)
- S-(1,2-dichlorovinyl)cysteine inhibits the reaction [Lipopolysaccharides results in increased expression of NR4A3 mRNA] (PMID 35811015)
- [S-(1,2-dichlorovinyl)cysteine affects the susceptibility to Lipopolysaccharides] which results in increased expression of NR5A2 mRNA (PMID 35811015)
- [S-(1,2-dichlorovinyl)cysteine co-treated with Lipopolysaccharides] results in decreased expression of NR5A2 mRNA (PMID 35811015)
- [S-(1,2-dichlorovinyl)cysteine affects the susceptibility to Lipopolysaccharides] which results in increased expression of NR6A1 mRNA (PMID 35811015)
- S-(1,2-dichlorovinyl)cysteine inhibits the reaction [Lipopolysaccharides results in increased expression of NRAP mRNA] (PMID 35811015)
- [S-(1,2-dichlorovinyl)cysteine co-treated with Lipopolysaccharides] results in increased expression of NRBF2P3 mRNA (PMID 35811015)
- [S-(1,2-dichlorovinyl)cysteine affects the susceptibility to Lipopolysaccharides] which results in increased expression of NREP mRNA (PMID 35811015)
- [S-(1,2-dichlorovinyl)cysteine affects the susceptibility to Lipopolysaccharides] which results in increased expression of NREP-AS1 mRNA (PMID 35811015)
- [S-(1,2-dichlorovinyl)cysteine affects the susceptibility to Lipopolysaccharides] which results in increased expression of NRG1 mRNA (PMID 35811015)
- [S-(1,2-dichlorovinyl)cysteine co-treated with Lipopolysaccharides] results in increased expression of NRG1 mRNA (PMID 35811015)
- S-(1,2-dichlorovinyl)cysteine inhibits the reaction [Lipopolysaccharides results in increased expression of NRG2 mRNA] (PMID 35811015)
- [S-(1,2-dichlorovinyl)cysteine co-treated with Lipopolysaccharides] results in decreased expression of NRGN mRNA (PMID 35811015)
- [S-(1,2-dichlorovinyl)cysteine affects the susceptibility to Lipopolysaccharides] which results in increased expression of NRIR mRNA (PMID 35811015)
- [S-(1,2-dichlorovinyl)cysteine co-treated with Lipopolysaccharides] results in increased expression of NRIR mRNA (PMID 35811015)
- [S-(1,2-dichlorovinyl)cysteine affects the susceptibility to Lipopolysaccharides] which results in increased expression of NRP2 mRNA (PMID 35811015)
- [S-(1,2-dichlorovinyl)cysteine co-treated with Lipopolysaccharides] results in increased expression of NRP2 mRNA (PMID 35811015)
- [S-(1,2-dichlorovinyl)cysteine affects the susceptibility to Lipopolysaccharides] which results in increased expression of NRROS mRNA (PMID 35811015)
- [S-(1,2-dichlorovinyl)cysteine co-treated with Lipopolysaccharides] results in decreased expression of NRROS mRNA (PMID 35811015)
- [S-(1,2-dichlorovinyl)cysteine co-treated with Lipopolysaccharides] results in decreased expression of NRSN1 mRNA (PMID 35811015)
- [S-(1,2-dichlorovinyl)cysteine affects the susceptibility to Lipopolysaccharides] which results in increased expression of NRXN2 mRNA (PMID 35811015)
- [S-(1,2-dichlorovinyl)cysteine affects the susceptibility to Lipopolysaccharides] which results in increased expression of NT5C1A mRNA (PMID 35811015)
- [S-(1,2-dichlorovinyl)cysteine co-treated with Lipopolysaccharides] results in decreased expression of NT5C1A mRNA (PMID 35811015)
- [S-(1,2-dichlorovinyl)cysteine co-treated with Lipopolysaccharides] results in decreased expression of NT5E mRNA (PMID 35811015)
- [S-(1,2-dichlorovinyl)cysteine affects the susceptibility to Lipopolysaccharides] which results in increased expression of NTM mRNA (PMID 35811015)
- [S-(1,2-dichlorovinyl)cysteine co-treated with Lipopolysaccharides] results in decreased expression of NTM mRNA (PMID 35811015)
- S-(1,2-dichlorovinyl)cysteine inhibits the reaction [Lipopolysaccharides results in increased expression of NTN1 mRNA] (PMID 35811015)
- [S-(1,2-dichlorovinyl)cysteine affects the susceptibility to Lipopolysaccharides] which results in increased expression of NTSR1 mRNA (PMID 35811015)
- [S-(1,2-dichlorovinyl)cysteine co-treated with Lipopolysaccharides] results in decreased expression of NTSR1 mRNA (PMID 35811015)
- [S-(1,2-dichlorovinyl)cysteine affects the susceptibility to Lipopolysaccharides] which results in increased expression of NUAK2 mRNA (PMID 35811015)
- [S-(1,2-dichlorovinyl)cysteine co-treated with Lipopolysaccharides] results in decreased expression of NUAK2 mRNA (PMID 35811015)
- S-(1,2-dichlorovinyl)cysteine inhibits the reaction [Lipopolysaccharides results in increased expression of NUDT11 mRNA] (PMID 35811015)
- [S-(1,2-dichlorovinyl)cysteine affects the susceptibility to Lipopolysaccharides] which results in increased expression of NUDT9P1 mRNA (PMID 35811015)
- [S-(1,2-dichlorovinyl)cysteine affects the susceptibility to Lipopolysaccharides] which results in increased expression of NUPR1 mRNA (PMID 35811015)
- [S-(1,2-dichlorovinyl)cysteine co-treated with Lipopolysaccharides] results in decreased expression of NUPR1 mRNA (PMID 35811015)
- [S-(1,2-dichlorovinyl)cysteine co-treated with Lipopolysaccharides] results in increased expression of NUTM1 mRNA (PMID 35811015)
- [S-(1,2-dichlorovinyl)cysteine affects the susceptibility to Lipopolysaccharides] which results in increased expression of NWD2 mRNA (PMID 35811015)
- [S-(1,2-dichlorovinyl)cysteine affects the susceptibility to Lipopolysaccharides] which results in increased expression of NXPH1 mRNA (PMID 35811015)
- [S-(1,2-dichlorovinyl)cysteine co-treated with Lipopolysaccharides] results in decreased expression of NXPH1 mRNA (PMID 35811015)
- [S-(1,2-dichlorovinyl)cysteine affects the susceptibility to Lipopolysaccharides] which results in increased expression of NXPH3 mRNA (PMID 35811015)
- [S-(1,2-dichlorovinyl)cysteine co-treated with Lipopolysaccharides] results in decreased expression of NXPH3 mRNA (PMID 35811015)
- [S-(1,2-dichlorovinyl)cysteine affects the susceptibility to Lipopolysaccharides] which results in increased expression of NXPH4 mRNA (PMID 35811015)
- [S-(1,2-dichlorovinyl)cysteine co-treated with Lipopolysaccharides] results in decreased expression of NYNRIN mRNA (PMID 35811015)
- [S-(1,2-dichlorovinyl)cysteine affects the susceptibility to Lipopolysaccharides] which results in increased expression of OAS1 mRNA (PMID 35811015)
- S-(1,2-dichlorovinyl)cysteine inhibits the reaction [Lipopolysaccharides results in increased expression of OAS2 mRNA] (PMID 35811015)
- S-(1,2-dichlorovinyl)cysteine inhibits the reaction [Lipopolysaccharides results in increased expression of OAS3 mRNA] (PMID 35811015)
- [S-(1,2-dichlorovinyl)cysteine co-treated with Lipopolysaccharides] results in increased expression of OASL mRNA (PMID 35811015)
- S-(1,2-dichlorovinyl)cysteine inhibits the reaction [Lipopolysaccharides results in increased expression of OASL mRNA] (PMID 35811015)
- [S-(1,2-dichlorovinyl)cysteine affects the susceptibility to Lipopolysaccharides] which results in increased expression of OFCC1 mRNA (PMID 35811015)
- [S-(1,2-dichlorovinyl)cysteine co-treated with Lipopolysaccharides] results in increased expression of OFCC1 mRNA (PMID 35811015)
- [S-(1,2-dichlorovinyl)cysteine affects the susceptibility to Lipopolysaccharides] which results in increased expression of OGFRL1 mRNA (PMID 35811015)
- [S-(1,2-dichlorovinyl)cysteine affects the susceptibility to Lipopolysaccharides] which results in increased expression of OGN mRNA (PMID 35811015)
- [S-(1,2-dichlorovinyl)cysteine co-treated with Lipopolysaccharides] results in increased expression of OGN mRNA (PMID 35811015)
- [S-(1,2-dichlorovinyl)cysteine affects the susceptibility to Lipopolysaccharides] which results in increased expression of OLFM2 mRNA (PMID 35811015)
- [S-(1,2-dichlorovinyl)cysteine co-treated with Lipopolysaccharides] results in increased expression of OLFM2 mRNA (PMID 35811015)
- [S-(1,2-dichlorovinyl)cysteine affects the susceptibility to Lipopolysaccharides] which results in increased expression of OLFM5P mRNA (PMID 35811015)
- [S-(1,2-dichlorovinyl)cysteine affects the susceptibility to Lipopolysaccharides] which results in increased expression of OLIG3 mRNA (PMID 35811015)
- [S-(1,2-dichlorovinyl)cysteine co-treated with Lipopolysaccharides] results in decreased expression of OLIG3 mRNA (PMID 35811015)
- [S-(1,2-dichlorovinyl)cysteine affects the susceptibility to Lipopolysaccharides] which results in increased expression of OLR1 mRNA (PMID 35811015)
- [S-(1,2-dichlorovinyl)cysteine co-treated with Lipopolysaccharides] results in decreased expression of OPRD1 mRNA (PMID 35811015)
- [S-(1,2-dichlorovinyl)cysteine affects the susceptibility to Lipopolysaccharides] which results in increased expression of OPRL1 mRNA (PMID 35811015)
- [S-(1,2-dichlorovinyl)cysteine affects the susceptibility to Lipopolysaccharides] which results in increased expression of OPRM1 mRNA (PMID 35811015)
- [S-(1,2-dichlorovinyl)cysteine affects the susceptibility to Lipopolysaccharides] which results in increased expression of OR2AT4 mRNA (PMID 35811015)
- [S-(1,2-dichlorovinyl)cysteine co-treated with Lipopolysaccharides] results in increased expression of OR2AT4 mRNA (PMID 35811015)
- [S-(1,2-dichlorovinyl)cysteine affects the susceptibility to Lipopolysaccharides] which results in increased expression of OR2S1P mRNA (PMID 35811015)
- [S-(1,2-dichlorovinyl)cysteine co-treated with Lipopolysaccharides] results in increased expression of OR2S1P mRNA (PMID 35811015)
- [S-(1,2-dichlorovinyl)cysteine affects the susceptibility to Lipopolysaccharides] which results in increased expression of OR2W3 mRNA (PMID 35811015)
- [S-(1,2-dichlorovinyl)cysteine co-treated with Lipopolysaccharides] results in decreased expression of OR2W3 mRNA (PMID 35811015)
- [S-(1,2-dichlorovinyl)cysteine affects the susceptibility to Lipopolysaccharides] which results in increased expression of OR4C6 mRNA (PMID 35811015)
- [S-(1,2-dichlorovinyl)cysteine affects the susceptibility to Lipopolysaccharides] which results in increased expression of OR52K1 mRNA (PMID 35811015)
- [S-(1,2-dichlorovinyl)cysteine affects the susceptibility to Lipopolysaccharides] which results in increased expression of OR6R1P mRNA (PMID 35811015)
- [S-(1,2-dichlorovinyl)cysteine co-treated with Lipopolysaccharides] results in decreased expression of OR7E47P mRNA (PMID 35811015)
- [S-(1,2-dichlorovinyl)cysteine affects the susceptibility to Lipopolysaccharides] which results in increased expression of OR8G5 mRNA (PMID 35811015)
- [S-(1,2-dichlorovinyl)cysteine co-treated with Lipopolysaccharides] results in increased expression of OR8G5 mRNA (PMID 35811015)
- [S-(1,2-dichlorovinyl)cysteine affects the susceptibility to Lipopolysaccharides] which results in increased expression of OSBP2 mRNA (PMID 35811015)
- [S-(1,2-dichlorovinyl)cysteine co-treated with Lipopolysaccharides] results in decreased expression of OSBP2 mRNA (PMID 35811015)
- [S-(1,2-dichlorovinyl)cysteine co-treated with Lipopolysaccharides] results in decreased expression of OSBPL3 mRNA (PMID 35811015)
- [S-(1,2-dichlorovinyl)cysteine co-treated with Lipopolysaccharides] results in decreased expression of OSBPL5 mRNA (PMID 35811015)
- [S-(1,2-dichlorovinyl)cysteine affects the susceptibility to Lipopolysaccharides] which results in increased expression of OSBPL7 mRNA (PMID 35811015)
- [S-(1,2-dichlorovinyl)cysteine affects the susceptibility to Lipopolysaccharides] which results in increased expression of OSGEPL1 mRNA (PMID 35811015)
- [S-(1,2-dichlorovinyl)cysteine affects the susceptibility to Lipopolysaccharides] which results in increased expression of OSGIN1 mRNA (PMID 35811015)
- [S-(1,2-dichlorovinyl)cysteine co-treated with Lipopolysaccharides] results in increased expression of OSGIN1 mRNA (PMID 35811015)
- [S-(1,2-dichlorovinyl)cysteine co-treated with Lipopolysaccharides] results in increased expression of OSR2 mRNA (PMID 35811015)
- S-(1,2-dichlorovinyl)cysteine inhibits the reaction [Lipopolysaccharides results in increased expression of OTUD1 mRNA] (PMID 35811015)
- [S-(1,2-dichlorovinyl)cysteine co-treated with Lipopolysaccharides] results in increased expression of OVAAL mRNA (PMID 35811015)
- [S-(1,2-dichlorovinyl)cysteine affects the susceptibility to Lipopolysaccharides] which results in increased expression of OVOL1 mRNA (PMID 35811015)
- [S-(1,2-dichlorovinyl)cysteine co-treated with Lipopolysaccharides] results in decreased expression of OXCT2 mRNA (PMID 35811015)
- [S-(1,2-dichlorovinyl)cysteine affects the susceptibility to Lipopolysaccharides] which results in increased expression of OXCT2P1 mRNA (PMID 35811015)
- [S-(1,2-dichlorovinyl)cysteine affects the susceptibility to Lipopolysaccharides] which results in increased expression of OXTR mRNA (PMID 35811015)
- [S-(1,2-dichlorovinyl)cysteine co-treated with Lipopolysaccharides] results in increased expression of OXTR mRNA (PMID 35811015)
- [S-(1,2-dichlorovinyl)cysteine co-treated with Lipopolysaccharides] results in decreased expression of P2RX5 mRNA (PMID 35811015)
- [S-(1,2-dichlorovinyl)cysteine affects the susceptibility to Lipopolysaccharides] which results in increased expression of P2RX6P mRNA (PMID 35811015)
- [S-(1,2-dichlorovinyl)cysteine co-treated with Lipopolysaccharides] results in increased expression of P2RX7 mRNA (PMID 35811015)
- S-(1,2-dichlorovinyl)cysteine inhibits the reaction [Lipopolysaccharides results in increased expression of P2RX7 mRNA] (PMID 35811015)
- [S-(1,2-dichlorovinyl)cysteine affects the susceptibility to Lipopolysaccharides] which results in increased expression of P2RY1 mRNA (PMID 35811015)
- [S-(1,2-dichlorovinyl)cysteine affects the susceptibility to Lipopolysaccharides] which results in increased expression of P2RY12 mRNA (PMID 35811015)
- [S-(1,2-dichlorovinyl)cysteine co-treated with Lipopolysaccharides] results in decreased expression of P2RY12 mRNA (PMID 35811015)
- [S-(1,2-dichlorovinyl)cysteine affects the susceptibility to Lipopolysaccharides] which results in increased expression of P2RY14 mRNA (PMID 35811015)
- [S-(1,2-dichlorovinyl)cysteine co-treated with Lipopolysaccharides] results in decreased expression of P2RY14 mRNA (PMID 35811015)
- S-(1,2-dichlorovinyl)cysteine inhibits the reaction [Lipopolysaccharides results in increased expression of P3H2 mRNA] (PMID 35811015)
- [S-(1,2-dichlorovinyl)cysteine affects the susceptibility to Lipopolysaccharides] which results in increased expression of P3H2-AS1 mRNA (PMID 35811015)
- [S-(1,2-dichlorovinyl)cysteine co-treated with Lipopolysaccharides] results in decreased expression of PABPC4L mRNA (PMID 35811015)
- [S-(1,2-dichlorovinyl)cysteine affects the susceptibility to Lipopolysaccharides] which results in increased expression of PACSIN2 mRNA (PMID 35811015)
- [S-(1,2-dichlorovinyl)cysteine co-treated with Lipopolysaccharides] results in decreased expression of PACSIN3 mRNA (PMID 35811015)
- [S-(1,2-dichlorovinyl)cysteine affects the susceptibility to Lipopolysaccharides] which results in increased expression of PADI2 mRNA (PMID 35811015)
- [S-(1,2-dichlorovinyl)cysteine co-treated with Lipopolysaccharides] results in decreased expression of PADI2 mRNA (PMID 35811015)
- [S-(1,2-dichlorovinyl)cysteine affects the susceptibility to Lipopolysaccharides] which results in increased expression of PAG1 mRNA (PMID 35811015)
- [S-(1,2-dichlorovinyl)cysteine affects the susceptibility to Lipopolysaccharides] which results in increased expression of PAIP2B mRNA (PMID 35811015)
- [S-(1,2-dichlorovinyl)cysteine affects the susceptibility to Lipopolysaccharides] which results in increased expression of PAK3 mRNA (PMID 35811015)
- [S-(1,2-dichlorovinyl)cysteine affects the susceptibility to Lipopolysaccharides] which results in increased expression of PAK5 mRNA (PMID 35811015)
- [S-(1,2-dichlorovinyl)cysteine co-treated with Lipopolysaccharides] results in decreased expression of PAK5 mRNA (PMID 35811015)
- [S-(1,2-dichlorovinyl)cysteine affects the susceptibility to Lipopolysaccharides] which results in increased expression of PALD1 mRNA (PMID 35811015)
- [S-(1,2-dichlorovinyl)cysteine co-treated with Lipopolysaccharides] results in decreased expression of PALD1 mRNA (PMID 35811015)
- [S-(1,2-dichlorovinyl)cysteine co-treated with Lipopolysaccharides] results in decreased expression of PALM2AKAP2 mRNA (PMID 35811015)
- [S-(1,2-dichlorovinyl)cysteine affects the susceptibility to Lipopolysaccharides] which results in increased expression of PANX2 mRNA (PMID 35811015)
- [S-(1,2-dichlorovinyl)cysteine co-treated with Lipopolysaccharides] results in increased expression of PANX2 mRNA (PMID 35811015)
- [S-(1,2-dichlorovinyl)cysteine co-treated with Lipopolysaccharides] results in increased expression of PANX3 mRNA (PMID 35811015)
